Organism: Sphingomonadales
Source: RegPrecise 3
Regulator type: Transcription factor
Regulation mode: activator (repressor)
Genomes: Erythrobacter sp. NAP1 (10 genes); Zymomonas mobilis subsp. mobilis ZM4 (7 genes); Novosphingobium aromaticivorans DSM 12444 (8 genes); Erythrobacter litoralis HTCC2594 (11 genes); Sphingopyxis alaskensis RB2256 (9 genes); Sphingomonas wittichii RW1 (7 genes); Sphingobium japonicum UT26S (9 genes)
Most common sites: AAATCCGACTGATTCAGTCCGATTT, TAATCAGACAAATTTAGTCTTGTTT, TAACCGGAGTGATTCGGTCCGATTT, AAATCGGAACGATTTGGTCCGATTT, TAAGTGGAGTAATTTACTCTAGTTA, CAATCGGATCGAATCAGTCCGATTG

Regulated gene orthologs, most conserved first:
- iscR (Iron-sulfur cluster regulator IscR): 7 of 7 genomes (NAP1_13233, ZMO0422, Saro_0194, ELI_12790, Sala_0675, Swit_2919, SJA_C1-34000)
- sufB (Iron-sulfur cluster assembly protein SufB): 7 of 7 genomes (NAP1_13238, ZMO0423, Saro_0195, ELI_12785, Sala_0674, Swit_2918, SJA_C1-33990)
- sufC (Iron-sulfur cluster assembly ATPase protein SufC): 7 of 7 genomes (NAP1_13253, ZMO0425, Saro_0197, ELI_12760, Sala_0671, Swit_2917, SJA_C1-33960)
- sufD (Iron-sulfur cluster assembly protein SufD): 7 of 7 genomes (NAP1_13263, ZMO0426, Saro_0198, ELI_12755, Sala_0670, Swit_2916, SJA_C1-33950)
- sufS (Cysteine desulfurases, SufS subfamily): 7 of 7 genomes (NAP1_13268, ZMO0427, Saro_0199, ELI_12750, Sala_0669, Swit_2915, SJA_C1-33940)
- sufT (Iron sulfur cluster assembly protein SufT): 7 of 7 genomes (NAP1_13273, ZMO0428, Saro_0200, ELI_12745, Sala_0668, Swit_2914, SJA_C1-33930)
- sufA (Iron binding protein SufA for iron-sulfur cluster assembly): 7 of 7 genomes (NAP1_13278, ZMO0429, Saro_0201, ELI_12740, Sala_0667, Swit_2913, SJA_C1-33920)
- ycjD (Conserved hypothetical protein): 5 of 7 genomes (NAP1_13243, Saro_0196, ELI_12775, Sala_0673, SJA_C1-33980)
- ELI_12765 (Conserved hypothetical protein): 2 of 7 genomes (NAP1_13248, ELI_12765)
- NAP1_13258 (Hypothetical protein): 1 of 7 genomes (NAP1_13258)
- ELI_12780 (Hypothetical protein): 1 of 7 genomes (ELI_12780)
- ELI_12770 (Hypothetical protein): 1 of 7 genomes (ELI_12770)
- SJA_C1-33970 (Hypothetical protein): 1 of 7 genomes (SJA_C1-33970)

Regulog: IscR - Sphingomonadales
Biological process: Iron-sulfur cluster biogenesis
Effector: Iron-sulfur cluster redox state
Regulator family: Rrf2
